AMP biosynthesis via de novo pathway in Homo sapiens (Human)

Class: Purine metabolism

Sub-pathway: AMP from IMP
Step 1 of 2: Adenylosuccinate synthetase isozyme 1, gene ADSS1, UniProt Q8N142, EC 6.3.4.4
  IMP + L-aspartate + GTP = N(6)-(1,2-dicarboxyethyl)-AMP + GDP + phosphate + 2 H(+) [RHEA:15753] PMID:26506222
  Cofactors: Mg(2+)
  Location: Cytoplasm
  Evidence for the pathway: experimental (PMID:26506222)
Step 1 of 2: Adenylosuccinate synthetase isozyme 2, gene ADSS2, UniProt P30520, EC 6.3.4.4
  IMP + L-aspartate + GTP = N(6)-(1,2-dicarboxyethyl)-AMP + GDP + phosphate + 2 H(+) [RHEA:15753]
  Cofactors: Mg(2+)
  Regulation: Inhibited competitively by AMP and IMP and non-competitively by fructose 1,6-bisphosphate.
  Location: Cytoplasm. Mitochondrion
  Evidence for the pathway: by sequence model
Step 2 of 2: Adenylosuccinate lyase, gene ADSL, UniProt P30566, EC 4.3.2.2
  N(6)-(1,2-dicarboxyethyl)-AMP = fumarate + AMP [RHEA:16853] PMID:16973378, PMID:22812634
  (2S)-2-[5-amino-1-(5-phospho-beta-D-ribosyl)imidazole-4-carboxamido]succinate = 5-amino-1-(5-phospho-beta-D-ribosyl)imidazole-4-carboxamide + fumarate [RHEA:23920] PMID:16973378, PMID:22812634
  Regulation: The enzyme reaction kinetics indicate cooperativity between subunits.
  Function: Catalyzes two non-sequential steps in de novo AMP synthesis: converts (S)-2-(5-amino-1-(5-phospho-D-ribosyl)imidazole-4-carboxamido)succinate (SAICAR) to fumarate plus 5-amino-1-(5-phospho-D-ribosyl)imidazole-4-carboxamide, and thereby also contributes to de novo IMP synthesis, and converts succinyladenosine monophosphate (SAMP) to AMP and fumarate.
